Category: Cockayne syndrome
Organism: Homo sapiens
Source: UniProt keyword, keyword

Members (6):
1. ERCC2, ERCC3, ERCC4, ERCC5, ERCC6, ERCC8